# Melanocortin receptor 4

Organism: Homo sapiens
Source: CORUM
Cell line: COS-7 cells
Purification: enzyme linked immunosorbent assay
Reference: PMID 20054210

Melanocortin 3 and 4 receptors (MC3R and MC4R) are known to play an essential role in hypothalamic weight regulation (PMID: 20054210).

Subunits (1):
- MC4R (melanocortin 4 receptor): Melanocortin receptor 4; 2 copies

Synonyms: MC4R homodimer
Functions: melanocortin receptor activity; G protein-coupled receptor signaling pathway; energy homeostasis
Disease: MC4R mutations represent the most frequent monogenic cause of obesity (PMID: 20054210). Several MC4R mutants lead to monogenic obesity; some the mutant MC4Rs are misfolded proteins retained intracellularly. Mutants of this GPCR, which leads to severe early-onset morbid obesity in humans, may be rescued by Ipsen 5i, a pharmacological chaperone that has been demonstrated to be a novel, potent drug capable of correcting trafficking and signaling in a significant number (73%) of intracellularly trapped mutants. Another small molecule pharmacoperone is ML00253764; as with Ipsen 5i, ML00253764 is a MC4R antagonist and a partial inverse agonist able to cross the blood-brain barrier that increases cell surface expression of mutant receptors. THIQ is a small molecule agonist that also can penetrate the blood-brain barrier; this compound shares part of the binding pocket with [Nle4, DPhe7]-alpha-MSH (NDP-MSH), a potent alpha-MSH analogue, and exhibits a more efficient pharmacoperone activity in neuronal cells, expressing several mutant MC4Rs in Neuro2a and NIE-115 neuronal cell lines (PMID: 34830210).
Drugs: Melanocortins affect multiple physiological responses, including sexual behaviors. Bremelanotide is a synthetic peptide melanocortin analog of alpha-melanocyte-stimulating hormone that is an agonist at melanocortin receptors MC3R and MC4R (PMID: 16839319). Pro-opiomelanocortin (POMC)-derived peptides act on neurons expressing the Melanocortin 4 receptor (MC4R) to reduce body weight. Setmelanotide is a highly potent MC4R agonist that leads to weight loss in diet-induced obese animals and in obese individuals with complete POMC deficiency. While POMC deficiency is very rare, 1-5% of severely obese individuals harbor heterozygous mutations in MC4R. Setmelanotide led to weight loss in obese people with MC4R deficiency (PMID: 29031731).
